FAM126B: innate immunity interactions
Curated in InnateDB. Organism: Homo sapiens.

- APP interacts with FAM126B (physical association). protein array, PMID 21832049